A compound

Properties
  Formula: C7H12N2O4
  Exact mass: 188.0797
  Mol weight: 188.18

Reactions
  Tabtoxin + H2O <=> this compound + L-Threonine (R10891, EC 3.4.-.-)
  ATP + this compound + L-Threonine <=> ADP + Orthophosphate + Tabtoxin (R10892, EC 6.3.2.-)
  Acetyl-CoA + this compound <=> CoA + N1-Acetyl-tabtoxinine-beta-lactam (R10893, EC 2.3.1.-)
  this compound <=> Tabtoxinine-delta-lactam (R10894)

Pathways
  Monobactam biosynthesis (map00261)
  Biosynthesis of secondary metabolites (map01110)

This compound is Tabtoxinine-beta-lactam.
KEGG compound C20918

Cross-references
  PubChem: 254741381
